Ortholog: zinc finger protein 423
KEGG ortholog K22870
Symbol: ZNF423

## Diseases
- Systemic lupus erythematosus (H00080)
- Joubert syndrome and related disorders (H00530)
- Nephronophthisis (H00537)

## Functional classification
- KEGG Orthology (KO) > Brite Hierarchies > Protein families: genetic information processing > Transcription factors
- KEGG Orthology (KO) > Brite Hierarchies > Protein families: signaling and cellular processes > Cilium and associated proteins
- Transcription factors > Eukaryotic type > Zinc finger > Cys2His2 others
- Cilium and associated proteins > Primary cilia and associated proteins > Nephronophthisis-related proteins

## Genes in model organisms
- Homo sapiens (human): ZNF423
- Mus musculus (house mouse): Zfp423
- Drosophila melanogaster (fruit fly): L
- Rattus norvegicus (rat): Zfp423
- Danio rerio (zebrafish): znf423

## References
- Hata A et al. OAZ uses distinct DNA- and protein-binding zinc fingers in separate BMP-Smad and Olf signaling pathways. Cell 100:229-40 (2000) doi:10.1016/S0092-8674(00)81561-5
